# Argininosuccinate lyase (CG9510, isoform B, BEST:GH06087, UniProt Q86BM1)

Organism: not recorded
EC: 4.3.2.1
Copies in the complex: 4

## Reactions catalysed
2 Argininosuccinic acid => Fumaric acid + L-Arginine